SET5 (SGD:S000001250)
GO-CAM causal activity model. Organism: Saccharomyces cerevisiae S288C.

Annotated activities:
- SET5 has S-adenosylmethionine-dependent methyltransferase activity [PMID 22343720]
- SET5 acts in telomere maintenance [PMID 27911222]
- SET5 has zinc ion binding [PMID 30358795]
Other statements:
- SET5 (located in chromatin) [PMID 22343720]
- SET5 (located in cytoplasm) [PMID 14562095]
- SET5 (located in nucleus) [PMID 14562095]